An enzyme

Reaction:
ATP + [G-protein-coupled receptor] = ADP + [G-protein-coupled receptor] phosphate

Substrates:
ATP; [G-protein-coupled receptor]

Products:
ADP; [G-protein-coupled receptor] phosphate

This enzyme is G-protein-coupled receptor kinase.
EC 2.7.11.16
Class: Transferases > Transferring phosphorus-containing groups > Protein-serine/threonine kinases
Systematic name: ATP:[G-protein-coupled receptor] phosphotransferase
Also called: G protein-coupled receptor kinase; GPCR kinase; GPCRK; GRK4; GRK5; GRK6; STK16

Comment:
Requires G-protein for activation and therefore belongs to the family of G-protein-dependent receptor kinases (GRKs). All members of this enzyme subfamily possess a highly conserved binding site for 1-phosphatidylinositol 4,5-bisphosphate. (cf. EC 2.7.11.14, rhodopsin kinase and EC 2.7.11.15, beta-adrenergic-receptor kinase).

Orthologs:
G protein-coupled receptor kinase (GRK4_5_6, K08291): human GRK4, GRK5, GRK6

History:
EC 2.7.11.16 created 2005

References:
Kunapuli P et al. Expression, purification, and characterization of the G protein-coupled receptor kinase GRK5. J Biol Chem 269:1099-105 (1994) PMID:8288567
Premont RT et al. Identification, purification, and characterization of GRK5, a member of the family of G protein-coupled receptor kinases. J Biol Chem 269:6832-41 (1994) PMID:8120045
Willets JM et al. Non-visual GRKs: are we seeing the whole picture? Trends Pharmacol Sci 24:626-33 (2003) PMID:14654303
